Reaction: [[Hydroxymethylglutaryl-CoA reductase (NADPH)]kinase] + ADP = Dephospho-[[hydroxymethylglutaryl-CoA reductase (NADPH)]kinase] + ATP
Not balanced or not checked.
Compounds:
- [[Hydroxymethylglutaryl-CoA reductase (NADPH)]kinase] (MNXM10485; keggC:C04749)
- ADP (MNXM40333; chebi:456216), C10H12N5O10P2, charge -3, SMILES NC1=NC=NC2=C1N=CN2[C@@H]1O[C@H](COP(=O)([O-])OP(=O)([O-])[O-])[C@@H](O)[C@H]1O
- Dephospho-[[hydroxymethylglutaryl-CoA reductase (NADPH)]kinase] (MNXM11339; keggC:C04816)
- ATP (MNXM3; chebi:30616), C10H12N5O13P3, charge -4, SMILES NC1=NC=NC2=C1N=CN2[C@@H]1O[C@H](COP(=O)([O-])OP(=O)([O-])OP(=O)([O-])[O-])[C@@H](O)[C@H]1O

The same reaction in each source database:
- KEGG: ATP + Dephospho-[[hydroxymethylglutaryl-CoA reductase (NADPH)]kinase] <=> ADP + [[Hydroxymethylglutaryl-CoA reductase (NADPH)]kinase]
- ModelSEED: ATP + Dephospho-[[hydroxymethylglutaryl-CoA reductase (NADPH)]kinase] = ADP + [[Hydroxymethylglutaryl-CoA reductase (NADPH)]kinase]

Names: ATP:dephopho-[[hydroxymethylglutaryl-CoA reductase (NADPH)] kinase] phopshotransferase; ATP:dephopho-[[hydroxymethylglutaryl-CoA reductase (NADPH)] kinase]; R04589; phopshotransferase; dephospho-[reductase kinase] kinase
EC numbers: 2.7.11.3 (dephospho-[reductase kinase] kinase)
Source identifiers: KEGG R04589, ModelSEED rxn06739
MetaNetX MNXR108985
